# MAGEA2
Organism: Homo sapiens
Identifier: P43356
Protein name: Melanoma-associated antigen 2

Regulation collected from pathway and interaction resources:
- Signalling regulators without a cited paper, each activates MAGEA2: PAK1 [Wang]
- hsa-miR-34a targets the mRNA of MAGEA2 [miRTarBase; PMID 21177782]
- Binding partners, no direction known: P4HA3 [HuRI, IntAct; PMID 31515488, 32296183]; SEPTIN5 [HuRI, IntAct; PMID 24722188, 32296183]; TP53 [DIP, HINT, IntAct; PMID 16847267, 20864041]

Intercellular roles and location: intracellular